Class: enzyme

Members:
- protein kinase A, subunit protein kinase, cAMP-dependent, regulatory, type I, alpha subunit|protein kinase, cAMP-dependent, regulatory, type I, beta subunit|protein kinase, cAMP-dependent, regulatory, type II, alpha subunit|protein kinase, cAMP-dependent, regulatory, type II, beta subunit|protein kinase, cAMP-dependent, catalytic, alpha subunit|protein kinase, cAMP-dependent, catalytic, beta subunit|protein kinase, cAMP-dependent, catalytic, gamma subunit
- protein kinase, cAMP-dependent, regulatory, type I, alpha subunit: PRKAR1A (protein kinase cAMP-dependent type I regulatory subunit alpha)
- protein kinase, cAMP-dependent, regulatory, type I, beta subunit: PRKAR1B (protein kinase cAMP-dependent type I regulatory subunit beta)
- protein kinase, cAMP-dependent, regulatory, type II, alpha subunit: PRKAR2A (protein kinase cAMP-dependent type II regulatory subunit alpha)
- protein kinase, cAMP-dependent, regulatory, type II, beta subunit: PRKAR2B (protein kinase cAMP-dependent type II regulatory subunit beta)
- protein kinase, cAMP-dependent, catalytic, alpha subunit: PRKACA (protein kinase cAMP-activated catalytic subunit alpha)
- protein kinase, cAMP-dependent, catalytic, beta subunit: PRKACB (protein kinase cAMP-activated catalytic subunit beta)
- protein kinase, cAMP-dependent, catalytic, gamma subunit: PRKACG (protein kinase cAMP-activated catalytic subunit gamma)
- protein kinase X-linked: PRKX (protein kinase cAMP-dependent X-linked catalytic subunit)
- protein kinase Y-linked (pseudogene): PRKY (protein kinase Y-linked (pseudogene))

Target family: Protein kinase A (PKA) family